tenellin biosynthetic gene cluster from Beauveria bassiana ARSEF 2860 (MIBiG BGC0003221)

Organism: Beauveria bassiana ARSEF 2860 (NCBI taxon 655819)
Biosynthetic class: NRPS; PKS, Type I
Locus: JH725173, positions 158525-181623. Evidence linking the locus to the compound: Gene expression correlated with compound production [doi:10.1128/mbio.03279-21]
Annotation: completeness unknown, quality questionable.

Compounds
tenellin: C21H23NO5, 369.1576 Da; SMILES CCC(C)/C=C(\C)/C=C/C(=O)C1=C(C(=CN(C1=O)O)C2=CC=C(C=C2)O)O; structure evidence: NMR [doi:10.1039/c39740000281]; Other (HPLC) [doi:10.1128/mbio.03279-21]; NMR [doi:10.1128/mbio.03279-21]; database ids npatlas:NPA005743

References: doi:10.1128/mbio.03279-21, doi:10.1039/c39740000281